Curated chemical-gene interactions, Comparative Toxicogenomics Database
Organism: Rattus norvegicus

The compound results in decreased expression of mRNA:
- Nkx2-1, Sftpa1 (PMID 14646272)
- Scgb1a1 (PMID 14580898)

The compound results in increased expression of mRNA:
- Calca (PMID 17365031)
- Tnf (PMID 7849857)

The compound results in increased expression of protein:
- Calca (PMID 17365031)

The compound results in decreased expression of protein:
- Scgb1a1 (PMID 14580898)

The compound affects the expression of mRNA:
- Sftpc (PMID 14646272)

Compound: silicon carbide (MeSH C022088)
